Pathway figure: Inhibition of vascular endothelial growth factor (VEGF)/vascular endothelial growth factor receptor (VEGFR) signaling
Paper: Nephrotoxicity of Anti-Angiogenic Therapies. Margaux Van Wynsberghe, et al. Diagnostics (Basel). 2021 Apr;11(4):640. PMC8066213, Figure 1
Text mining of the figure suggests these Homo sapiens genes: VEGFD, VEGFB, PGF, VEGFA, VEGFC, FLT1, FLT4, KDR, MAPK3, MAPK1, ARAF, BRAF, RAF1, MAPK14, MAPK8, MAPK11, MAPK13, MAPK12, MAPK9, MAPK10, MTOR

Caption: Inhibition of vascular endothelial growth factor (VEGF)/vascular endothelial growth factor receptor (VEGFR) signaling. Numerous strategies exist to inhibit VEGF/VEGFR signaling. VEGF can be blocked by monoclonal antibodies (mAbs) (bevacizumab) or by fusion proteins (aflibercept). Its receptor, VEGFR, can be targeted by fully humanized monoclonal antibodies (ramucirumab). The receptor can also be targeted for its intracellular tyrosine kinase activity (tyrosine kinase inhibitors, TKIs). Finally, one strategy consists of inhibiting the downstream signaling pathways of VEGFR by targeting either the Raf (Rapidly Accelerated Fibrosarcoma)/mitogen-activated protein kinase (MAPK)/ERK (Extracellular signal-Regulated Kinase) pathway with B-Raf inhibitors (dabrafenib, vemurafenib), or the endothelial nitric oxide synthase (eNOS) pathway (dasatinib, ponatinib) or the mammalian target of rapamycin (mTOR) pathway (everolimus, temsirolimus, ridaforolimus).
